Organism: Homo sapiens

Steps in order:

(1) L-dopachrome + H+ → 5,6-dihydroxyindole + CO2
Inputs: L-dopachrome + H+
Outputs: CO2 + 5,6-dihydroxyindole
Location: cytosol
Followed by: step 2

(2) 5,6-dihydroxyindole + oxygen + 2 H+ → indole-5,6-quinone + 2 H2O
Inputs: O2 + 2 H+ + 5,6-dihydroxyindole
Outputs: 2 H2O + indole-5,6-quinone
Location: cytosol
Enzyme or catalyst: tyrosinase [membrane]
Followed by: step 5

(3) L-dopachrome → 5,6-dihydroxyindole-2-carboxylate
Inputs: L-dopachrome
Outputs: 5,6-dihydroxyindole-2-carboxylate
Location: cytosol
Enzyme or catalyst: DCT [membrane] | TRP-1 (TRPC1) [plasma membrane] (EC 5.3.3.12)
Followed by: step 4

(4) 5,6-dihydroxyindole-2-carboxylate + oxygen + 2 H+ → indole-5,6-quinone-2-carboxylate + 2 H2O
Two different approaches, comparison of the catalytic activities of human melanocytic cell lines expressing the full set of melanogenic enzymes or deficient in TYRP1, and transient expression of human hs01248 and murine tyr genes in COS7 cells, were used to demonstrate that the human tyrosinase functions as a DHICA oxidase. On the other hand, in mice the product of g-11989 catalyzes this function (PMID 11171088).
Inputs: 5,6-dihydroxyindole-2-carboxylate + O2 + 2 H+
Outputs: indole-5,6-quinone-2-carboxylate + 2 H2O
Location: cytosol
Enzyme or catalyst: TRP (TYRP1) [membrane] | tyrosinase [membrane]
Evidence (PubMed): 11171088
Followed by: step 5

(5) indole-5,6-quinone + indole-5,6-quinone-2-carboxylate → melanochrome
Inputs: indole-5,6-quinone-2-carboxylate + indole-5,6-quinone
Outputs: melanochrome
Location: cytosol
Followed by: step 6

(6) n melanochrome → eumelanin
Inputs: melanochrome
Outputs: eumelanin
Location: cytosol

Participating genes (4): DCT, TRPC1, TYR, TYRP1

Pathway: eumelanin biosynthesis
HumanCyc (Pathway Commons 12) PWY-6498

Eumelanin is a common type of melanin pigment, which is found in hair and skin. There are two types of eumelanin, black and brown, which differ by their pattern of polymer bonds. A small amount of black eumelanin in the absence of other pigments causes grey hair, while a small amount of brown eumelanin in the absence of other pigments causes yellow (blond) color hair. Spectroscopic studies of the biosynthesis of cpd-12379 showed that it takes place in three chromophoric phases. The first phase corresponds to the formation of the red pigment L-dopachrome (λmax 475 nm) (see L-dopachrome biosynthesis). The second phase corresponds to a purple intermediate, which was designated melanochrome, with a broad absorption maximum at 540 nm, and the third phase is characterized by a general absorption due to cpd-12379. The oxidation of L-dopachrome to melanochrome occurs spontaneously in vitro but has been shown to be under enzymatic control in vivo. L-dopachrome is converted into two compounds - a spontaneous decarboxylation to dihydroxyindole, and an enzymatic tautomerization to 5,6-dihydroxyindole-2-carboxylate (PMID 4031539). Both of these products are then oxidized to quinones, which are polymerized to form melanochrome and eventually cpd-12379. The pathway involves the activities of three related proteins, all members of the tyrosinase gene family: tyrosinase (hs01248), tyrosinase-related protein 1 (g-11989) and tyrosinase-related protein 2 (g-11991). The enzymatic activities of hs01248-monomer and tyrosinase-related protein 2 (cplx-8053) are well established. Tyrosinase is the initial, rate-limiting enzyme of melanogenesis, catalyzing the first two steps from tyr via L-dopa to dopaquinone, which goes through a series of spontaneous reactions yielding L-dopachrome (see L-dopachrome biosynthesis). Subsequently, the g-11991-encoded cplx-8053 converts L-dopachrome into 5,6-dihydroxyindole-2-carboxylate (DHICA). The role of the third family member, g-11989, is less clear. Despite its structural similarity to Tyr and Dct, the enzymatic function of Tyrp1 is controversial and might be species-specific (PMID 11775055). A monomer-15620 (DHICA oxidase) activity has been demonstrated for the murine g-11989 protein (PMID 8027058, 7813420, 7855068), but in humans hs01248 and not TYRP1 performs this function (PMID 9758418, 11171088). As Tyr and Tyrp1 are part of the melanogenic complex and are known to form heterodimers, it is possible that the main function of human Tyrp1 is to stabilize tyrosinase (PMID 7787879, 9822646, 18042623). The two products of L-dopachrome oxidation, cpd-12373 and indole-5,6-quinone-2-carboxylate, polymerize to form a mixture of different dimers and trimers, known under the name melanochrome. The polymerization can be induced by the presence of certain metal ions such as ni+2 or Zn2+, but could also be catalyzed enzymatically by hs01248-monomer or by peroxidases. Different routes were shown to result in the formation of different compounds. For example, studies using dihydroxyindole as substrate found that the predominant product was the 2-2'-linked dimer cpd-12408 when metal ions were added, but the 2-4'-linked dimer cpd-12409 when tyrosinase was added. When peroxidase was added to the reaction, the 2-4'-linked dimer was still formed, but a third product, the 2-7'-linked dimer cpd-12414 was also present. Similarly, when indole-5,6-quinone-2-carboxylate was used as substrate, the predominant product was the 4-4'-linked dimer cpd-12411 when metal ions were added, but the 4-7'-linked dimer cpd-12412 when tyrosinase was added. Defects in TYR result in various forms of albinism. Mutations in TYRP1 in mice result in brown fur, but mutations in the human gene result in a form of oculocutaneous albinism (OCA3).
Evidence (PubMed): 8027058, 19374959